Bruggeman2005_AmmoniumAssimilation (BioModels BIOMD0000000217)

Organism: Escherichia coli
Publication: PMID 15819889
Annotated as: GO:0019676

This a model from the article:
The multifarious short-term regulation of ammonium assimilation of Escherichia coli: dissection using an in silico replica.
Bruggeman FJ, Boogerd FC, Westerhoff HV. FEBS J. 2005 Apr;272(8):1965-85. 15819889 ,
Abstract:
Ammonium assimilation in Escherichia coli is regulated through multiple mechanisms (metabolic, signal transduction leading to covalent modification, transcription, and translation), which (in-)directly affect the activities of its two ammonium-assimilating enzymes, i.e. glutamine synthetase (GS) and glutamate dehydrogenase (GDH). Much is known about the kinetic properties of the components of the regulatory network that these enzymes are part of, but the ways in which, and the extents to which the network leads to subtle and quasi-intelligent regulation are unappreciated. To determine whether our present knowledge of the interactions between and the kinetic properties of the components of this network is complete - to the extent that when integrated in a kinetic model it suffices to calculate observed physiological behaviour - we now construct a kinetic model of this network, based on all of the kinetic data on the components that is available in the literature. We use this model to analyse regulation of ammonium assimilation at various carbon statuses for cells that have adapted to low and high ammonium concentrations. We show how a sudden increase in ammonium availability brings about a rapid redirection of the ammonium assimilation flux from GS/glutamate synthase (GOGAT) to GDH. The extent of redistribution depends on the nitrogen and carbon status of the cell. We develop a method to quantify the relative importance of the various regulators in the network. We find the importance is shared among regulators. We confirm that the adenylylation state of GS is the major regulator but that a total of 40% of the regulation is mediated by ADP (22%), glutamate (10%), glutamine (7%) and ATP (1%). The total steady-state ammonium assimilation flux is remarkably robust against changes in the ammonium concentration, but the fluxes through GS and GDH are completely nonrobust. Gene expression of GOGAT above a threshold value makes expression of GS under ammonium-limited conditions, and of GDH under glucose-limited conditions, sufficient for ammonium assimilation.
This version of the model originates from JWS online . The original model can be retrieved here .

Compartments: compartment (size 1)

Species
- PII: initial 0.003; UniProt P0A9Z1 glnB
- UTP: initial 0.5; fixed; CHEBI:15713; KEGG C00075
- PIIUMP: initial 0
- PPi: initial 0.05; fixed; CHEBI:18361; KEGG C00013
- GLN: initial 1; CHEBI:30011; KEGG C00303
- PIIUMP2: initial 0
- PIIUMP3: initial 0
- UMP: initial 0.01; fixed; CHEBI:16695; KEGG C00105
- GS: initial 0.014; UniProt P0A9C5 glnA
- AMP: initial 0; CHEBI:16027; KEGG C00020
- NH4: initial 0.05; fixed; CHEBI:28938; KEGG C01342
- KG: initial 0.2; fixed; UniProt P0AEX3 kgtP
- NADPH: initial 0.15; fixed; CHEBI:16474; KEGG C00005
- GLU: initial 1; CHEBI:16015; KEGG C00025
- NADP: initial 0.05; fixed; CHEBI:18009; KEGG C00006
- AZGLU: initial 1
- ATP: initial 2.685; CHEBI:15422; KEGG C00002
- ADP: initial 2.685; CHEBI:16761; KEGG C00008
- AZglu: initial 0.1; fixed
- AZGLN: initial 1
- AZgln: initial 0.1; fixed
- P_i: initial 10; fixed; CHEBI:43474

Reactions
1. vut1: PII + UTP <=> PIIUMP + PPi
   modifiers: GLN (lowers the rate), PIIUMP2 (lowers the rate), PIIUMP3 (lowers the rate)
   rate = compartment * kcatut * UT * UTP * PII / (Kutipii * Kututp * (1 + GLN / Kglnut) * (1 + UTP / Kututp + (PII + PIIUMP + PIIUMP2) / Kutipii + UTP * (PII + PIIUMP + PIIUMP2) / (Kutipii * Kututp) + PPi * UTP * (PII + PIIUMP + PIIUMP2) / (Kutipii * Kutippi * Kututp) + Kutpii * (PIIUMP + PIIUMP2 + PIIUMP3) / (Kutipii * Kutpiiump)))
   GO:0008773
2. vur1: PIIUMP <=> PII + UMP
   modifiers: GLN (raises the rate), PIIUMP2 (lowers the rate), PIIUMP3 (lowers the rate)
   rate = compartment * kcatur * UR * PIIUMP / (Kurpiiump * (1 + Kglnur / GLN) * (1 + (1 + UMP / Kurump) * (PIIUMP + PIIUMP2 + PIIUMP3) / Kurpiiump))
   GO:0008773
3. vut2: PIIUMP + UTP <=> PIIUMP2 + PPi
   modifiers: GLN (lowers the rate), PII (lowers the rate), PIIUMP3 (lowers the rate)
   rate = compartment * kcatut * UT * UTP * PIIUMP / (Kutipii * Kututp * (1 + GLN / Kglnut) * (1 + UTP / Kututp + (PII + PIIUMP + PIIUMP2) / Kutipii + UTP * (PII + PIIUMP + PIIUMP2) / (Kutipii * Kututp) + PPi * UTP * (PII + PIIUMP + PIIUMP2) / (Kutipii * Kutippi * Kututp) + Kutpii * (PIIUMP + PIIUMP2 + PIIUMP3) / (Kutipii * Kutpiiump)))
   GO:0008773
4. vur2: PIIUMP2 <=> PIIUMP + UMP
   modifiers: GLN (raises the rate), PIIUMP3 (lowers the rate)
   rate = compartment * kcatur * UR * PIIUMP2 / (Kurpiiump * (1 + Kglnur / GLN) * (1 + (1 + UMP / Kurump) * (PIIUMP + PIIUMP2 + PIIUMP3) / Kurpiiump))
   GO:0008773
5. vut3: PIIUMP2 + UTP <=> PIIUMP3 + PPi
   modifiers: GLN (lowers the rate), PII (lowers the rate), PIIUMP (lowers the rate)
   rate = compartment * kcatut * UT * UTP * PIIUMP2 / (Kutipii * Kututp * (1 + GLN / Kglnut) * (1 + UTP / Kututp + (PII + PIIUMP + PIIUMP2) / Kutipii + UTP * (PII + PIIUMP + PIIUMP2) / (Kutipii * Kututp) + PPi * UTP * (PII + PIIUMP + PIIUMP2) / (Kutipii * Kutippi * Kututp) + Kutpii * (PIIUMP + PIIUMP2 + PIIUMP3) / (Kutipii * Kutpiiump)))
   GO:0008773
6. vur3: PIIUMP3 <=> PIIUMP2 + UMP
   modifiers: GLN (raises the rate), PIIUMP (lowers the rate)
   rate = compartment * kcatur * UR * PIIUMP3 / (Kurpiiump * (1 + Kglnur / GLN) * (1 + (1 + UMP / Kurump) * (PIIUMP + PIIUMP2 + PIIUMP3) / Kurpiiump))
   GO:0008773
7. vad: GS <=> AMP
   modifiers: GLN (raises the rate), PII (lowers the rate), KG (raises the rate)
   rate = compartment * Vad * GS * (b1 * GLN / Kadgln + 3 * a1 * KG * PII / (Kadpiikg * Kd1 * (1 + 3 * KG / Kd1 + 3 * KG^2 / (Kd1 * Kd2) + KG^3 / (Kd1 * Kd2 * Kd3))) + 3 * c1 * KG * GLN * PII / (Kadgln * Kadpiikg * Kd1 * (1 + 3 * KG / Kd1 + 3 * KG^2 / (Kd1 * Kd2) + KG^3 / (Kd1 * Kd2 * Kd3)))) / ((Kadgs + GS) * (1 + GLN / Kadgln + 3 * KG * PII / (Kadpiikg * Kd1 * (1 + 3 * KG / Kd1 + 3 * KG^2 / (Kd1 * Kd2) + KG^3 / (Kd1 * Kd2 * Kd3))) + 3 * KG * GLN * PII / (d1 * Kadgln * Kadpiikg * Kd1 * (1 + 3 * KG / Kd1 + 3 * KG^2 / (Kd1 * Kd2) + KG^3 / (Kd1 * Kd2 * Kd3)))))
   GO:0018117
8. vdead: AMP <=> GS
   modifiers: GLN (lowers the rate), PII (lowers the rate), PIIUMP3 (lowers the rate), KG (raises the rate)
   rate = compartment * Vdead * AMP * (f1 * GLN / Kdeadgln + 3 * e1 * KG * PII / (Kd1 * Kdeadpiikg * (1 + 3 * KG / Kd1 + 3 * KG^2 / (Kd1 * Kd2) + KG^3 / (Kd1 * Kd2 * Kd3))) + 3 * h1 * KG * GLN * PII / (Kd1 * Kdeadgln * Kdeadpiikg * (1 + 3 * KG / Kd1 + 3 * KG^2 / (Kd1 * Kd2) + KG^3 / (Kd1 * Kd2 * Kd3))) + g1 * KG^3 * PIIUMP3 / (Kd1piiump * Kd2piiump * Kd3piiump * Kdeadpiiu * (1 + 3 * KG / Kd1piiump + 3 * KG^2 / (Kd1piiump * Kd2piiump) + KG^3 / (Kd1piiump * Kd2piiump * Kd3piiump))) + j1 * KG^3 * GLN * PIIUMP3 / (Kd1piiump * Kd2piiump * Kd3piiump * Kdeadgln * Kdeadpiiu * (1 + 3 * KG / Kd1piiump + 3 * KG^2 / (Kd1piiump * Kd2piiump) + KG^3 / (Kd1piiump * Kd2piiump * Kd3piiump))) + 3 * i1 * KG^4 * PII * PIIUMP3 / (Kd1 * Kd1piiump * Kd2piiump * Kd3piiump * Kdeadpiikg * Kdeadpiiu * (1 + 3 * KG / Kd1 + 3 * KG^2 / (Kd1 * Kd2) + KG^3 / (Kd1 * Kd2 * Kd3)) * (1 + 3 * KG / Kd1piiump + 3 * KG^2 / (Kd1piiump * Kd2piiump) + KG^3 / (Kd1piiump * Kd2piiump * Kd3piiump))) + 3 * k1 * KG^4 * GLN * PII * PIIUMP3 / (Kd1 * Kd1piiump * Kd2piiump * Kd3piiump * Kdeadgln * Kdeadpiikg * Kdeadpiiu * (1 + 3 * KG / Kd1 + 3 * KG^2 / (Kd1 * Kd2) + KG^3 / (Kd1 * Kd2 * Kd3)) * (1 + 3 * KG / Kd1piiump + 3 * KG^2 / (Kd1piiump * Kd2piiump) + KG^3 / (Kd1piiump * Kd2piiump * Kd3piiump)))) / ((Kdeadgsa + AMP) * (1 + GLN / Kdeadgln + 3 * KG * PII / (Kd1 * Kdeadpiikg * (1 + 3 * KG / Kd1 + 3 * KG^2 / (Kd1 * Kd2) + KG^3 / (Kd1 * Kd2 * Kd3))) + 3 * KG * GLN * PII / (Kd1 * Kdeadgln * Kdeadpiikg * (1 + 3 * KG / Kd1 + 3 * KG^2 / (Kd1 * Kd2) + KG^3 / (Kd1 * Kd2 * Kd3)) * l1) + KG^3 * PIIUMP3 / (Kd1piiump * Kd2piiump * Kd3piiump * Kdeadpiiu * (1 + 3 * KG / Kd1piiump + 3 * KG^2 / (Kd1piiump * Kd2piiump) + KG^3 / (Kd1piiump * Kd2piiump * Kd3piiump))) + KG^3 * GLN * PIIUMP3 / (Kd1piiump * Kd2piiump * Kd3piiump * Kdeadgln * Kdeadpiiu * (1 + 3 * KG / Kd1piiump + 3 * KG^2 / (Kd1piiump * Kd2piiump) + KG^3 / (Kd1piiump * Kd2piiump * Kd3piiump)) * n1) + 3 * KG^4 * PII * PIIUMP3 / (Kd1 * Kd1piiump * Kd2piiump * Kd3piiump * Kdeadpiikg * Kdeadpiiu * (1 + 3 * KG / Kd1 + 3 * KG^2 / (Kd1 * Kd2) + KG^3 / (Kd1 * Kd2 * Kd3)) * (1 + 3 * KG / Kd1piiump + 3 * KG^2 / (Kd1piiump * Kd2piiump) + KG^3 / (Kd1piiump * Kd2piiump * Kd3piiump)) * m1) + 3 * KG^4 * GLN * PII * PIIUMP3 / (Kd1 * Kd1piiump * Kd2piiump * Kd3piiump * Kdeadgln * Kdeadpiikg * Kdeadpiiu * (1 + 3 * KG / Kd1 + 3 * KG^2 / (Kd1 * Kd2) + KG^3 / (Kd1 * Kd2 * Kd3)) * (1 + 3 * KG / Kd1piiump + 3 * KG^2 / (Kd1piiump * Kd2piiump) + KG^3 / (Kd1piiump * Kd2piiump * Kd3piiump)) * o1)))
9. vgdh: NH4 + KG + NADPH <=> GLU + NADP
   rate = compartment * Vgdh * (KG * NADPH * NH4 - NADP * GLU / Keqgdh) / (Kgdhkg * Kgdhnadph * Kgdhnh * (1 + NADP / Kgdhnadp + NADPH / Kgdhnadph) * (1 + NH4 / Kgdhnh) * (1 + KG / Kgdhkg + GLU / Kgdhglu))
10. vgog: GLN + NADPH + KG <=> 2 GLU + NADP
   modifier: AZGLU (lowers the rate)
   rate = compartment * KG * NADPH * Vgog * GLN / (Kgoggln * Kgogkg * Kgognadph * (1 + NADP / Kgognadp + NADPH / Kgognadph) * (1 + AZGLU / Kgogaz) * (1 + KG / Kgogkg + GLU / Kgogglu) * (1 + GLN / Kgoggln + GLU / Kgogglu))
11. vgs: GLU + ATP + NH4 <=> P_i + GLN + ADP
   modifier: AMP (lowers the rate)
   rate = compartment * aamp * camp * Vgs * (-P_i * ADP * GLN / Keq + NH4 * ATP * GLU) / (Kgsatp * Kgsglu * Kgsnh * (1 + P_i / Kgspi + ADP / Kgsadp + P_i * ADP / (Kgsadp * Kgspi) + ATP / Kgsatp) * (1 + NH4 / Kgsnh + GLN / Kgsgln + NH4 * GLN / (Kgsgln * Kgsnh) + GLU / Kgsglu + NH4 * GLU / (Kgsglu * Kgsnh)) * (1 + 12^n1amp * (AMP / (bamp * GStot))^n1amp) * (1 + 12^n2amp * (AMP / (damp * GStot))^n2amp))
12. vgludem: GLU <=> AZGLU
   rate = compartment * Vgludem * (-AZGLU / Kgludemeq + GLU) / (Kgludemglu * (1 + AZGLU / Kgludemazglu + GLU / Kgludemglu))
13. vazgludem: AZGLU <=> AZglu
   rate = compartment * Vazgludem * (-AZglu / Kazgludemeq + AZGLU) / (Kazgludemazglu * (1 + AZglu / Kazgludemazinter + AZGLU / Kazgludemazglu))
14. vglndem: GLN <=> AZGLN
   rate = compartment * Vglndem * (-AZGLN / Kglndemeq + GLN) / (Kglndemgln * (1 + AZGLN / Kglndemazgln + GLN / Kglndemgln))
15. vazglndem: AZGLN <=> AZgln
   rate = compartment * Vazglndem * (-AZgln / Kazglndemeq + AZGLN) / (Kazglndemazgln * (1 + AZgln / Kazglndemazinter + AZGLN / Kazglndemazgln))
16. vatpase: ADP <=> ATP
   rate = compartment * Vadp * ADP / (Kadp + ADP)

Rules and equations
- vAPP_GS = aamp * camp / ((1 + 12^n1amp * (AMP / (bamp * GStot))^n1amp) * (1 + 12^n2amp * (AMP / (damp * GStot))^n2amp)) * Vgs
- nAMP = 12 * AMP / GStot
- PIIKG1 = 3 * PII * KG / Kd1 / (1 + 3 * KG / Kd1 + 3 * KG^2 / (Kd1 * Kd2) + KG^3 / (Kd1 * Kd2 * Kd3))
- PIIUMP3KG3 = PIIUMP3 * KG^3 / (Kd1piiump * Kd2piiump * Kd3piiump) / (1 + 3 * KG / Kd1piiump + 3 * KG^2 / (Kd1piiump * Kd2piiump) + KG^3 / (Kd1piiump * Kd2piiump * Kd3piiump))

Parameters
UT = 0.0006; kcatut = 137; Kglnut = 0.07; Kutipii = 0.0018; Kutpii = 0.003; Kutpiiump = 0.0035; Kututp = 0.04; Kutippi = 0.1135; UR = 0.0006; kcatur = 5.5; Kurpiiump = 0.0023; Kurump = 8.4
Kglnur = 0.07; a1 = 1e-22; b1 = 0.5166; c1 = 0.5974; d1 = 0.0387; Vad = 0.5; Kadpiikg = 1.052e-05; Kadgln = 0.9714; Kadgs = 0.001703; e1 = 1e-22; f1 = 2.766; g1 = 3.323
h1 = 0.2148; i1 = 1e-22; j1 = 1e-22; k1 = 1e-22; l1 = 0.02316; m1 = 0.8821; n1 = 8.491; o1 = 0.8791; Vdead = 0.5; Kdeadpiikg = 2.274e-06; Kdeadgln = 0.04444; Kdeadpiiu = 1.805e-05
Kdeadgsa = 0.0002015; Vgdh = 360; Kgdhkg = 0.32; Kgdhnh = 1.1; Kgdhglu = 10; Kgdhnadph = 0.04; Kgdhnadp = 0.042; Keqgdh = 1290; Kgdhazglu = 2.5; Vgog = 85; Kgoggln = 0.175; Kgogkg = 0.007
Kgognadph = 0.0015; Kgogglu = 11; Kgognadp = 0.0037; Kgogaz = 0.65; Vgs = 600; aamp = 10; bamp = 2.3667; camp = 0.1012; damp = 10.8688; n1amp = 1.1456; n2amp = 19.2166; Kgseq = 460
Kgsatp = 0.35; Kgsglu = 4.1; Kgsnh = 0.1; Kgsadp = 0.0585; Kgspi = 3.7; Kgsgln = 5.65; Keq = 460; Vgludem = 120; Kgludemglu = 8; Kgludemeq = 1e+10; Kgludemazglu = 0.5; Vglndem = 70
Kglndemgln = 2; Kglndemeq = 1e+10; Kglndemazgln = 0.25; Vazglndem = 20; Kazglndemazgln = 1; Kazglndemeq = 1e+10; Kazglndemazinter = 0.5; Vazgludem = 30; Kazgludemazglu = 0.3; Kazgludemeq = 1e+10; Kazgludemazinter = 0.5; Vadp = 100
Kadp = 0.5; ATPtot = 5.37; GStot = 0.014; PIItot = 0.003; Kd1 = 0.005; Kd2 = 0.15; Kd3 = 0.15; Kd1piiump = 0.025; Kd2piiump = 0.15; Kd3piiump = 0.15